# Calcium channel
Organism: Homo sapiens
Source: UniProt keyword, keyword

Members (75):
- CACNA1A, CACNA1B, CACNA1C, CACNA1D, CACNA1E, CACNA1F, CACNA1G, CACNA1H, CACNA1I, CACNA1S, CACNA2D1, CACNA2D2, CACNA2D3, CACNA2D4, CACNB1, CACNB2, CACNB3, CACNB4, CACNG1, CACNG2, CACNG3, CACNG4, CACNG6, CACNG7, CACNG8, CALHM1, CALHM3, CATSPER1, CATSPER2, CATSPER3, CATSPER4, CHRNA10, CHRNA9, CNGA1, CNGA2, CNGA3, CNGA4, CNGB1, ITPR1, ITPR2, ITPR3, MCOLN2, MCU, ORAI1, ORAI2, ORAI3, PANX1, PKD1L1, PKD1L3, PKD2
- PKD2L1, RYR1, RYR2, RYR3, TMCO1, TMEM37, TPCN1, TPCN2, TRPA1, TRPC1, TRPC3, TRPC4, TRPC5, TRPC6, TRPC7, TRPM2, TRPM3, TRPM6, TRPM7, TRPV1, TRPV2, TRPV3, TRPV4, TRPV5, TRPV6